A compound

[Properties]
* Formula: C15H24O2
* Exact mass: 236.1776
* Mol weight: 236.35

[Reactions]
* 5-Epiaristolochene + 2 [Reduced NADPH---hemoprotein reductase] + 2 Oxygen <=> this compound + 2 [Oxidized NADPH---hemoprotein reductase] + 2 H2O (R09573, EC 1.14.14.149, 1.14.13.119)

[Pathways]
* Sesquiterpenoid and triterpenoid biosynthesis (map00909)

[Classification]
* Lipids > PR  Prenol lipids > PR01 Isoprenoids > PR0103 C15 isoprenoids (sesquiterpenes) > PR010325 Eremophilane sesquiterpenoids
* Phytochemical compounds > Terpenoids > Sesquiterpenoids (C15) > Germacrenes

Name of this compound: Capsidiol
KEGG compound C09627

[Cross-references]
* CAS: 37208-05-2
* PubChem: 11817
* ChEBI: 28283
* LIPIDMAPS: LMPR0103250002
* KNApSAcK: C00003108
* NIKKAJI: J39.968J
